Pregnenolone
Cyprinus carpio, Comparative Toxicogenomics Database, MeSH D011284

Interactions in context:
- CYP17A1 protein affects the metabolism of Pregnenolone (PMID 15993106)
